A compound

Reactions
  ATP + L-Leucine + this compound <=> AMP + Diphosphate + L-Leucyl-tRNA (R03657, EC 6.1.1.4)
  L-Leucyl-tRNA + Protein <=> this compound + L-Leucyl-protein (R03813, EC 2.3.2.6)
  L-Leucyl-tRNA + L-Phenylalanyl-tRNA(Phe) <=> this compound + tRNA(Phe) + Cyclo(L-leucyl-L-phenylalanyl) (R10334, EC 2.3.2.20)
  2 L-Leucyl-tRNA <=> 2 this compound + Cyclo(L-leucyl-L-leucyl) (R10336, EC 2.3.2.22)
  L-Leucyl-tRNA + L-Lysyl-protein <=> this compound + L-Leucyl-L-lysyl-protein (R11443, EC 2.3.2.6)
  L-Leucyl-tRNA + L-Arginyl-protein <=> this compound + L-Leucyl-L-arginyl-protein (R11444, EC 2.3.2.6)
  L-Leucyl-tRNA + L-Glutamyl-protein <=> this compound + L-Leucyl-L-glutamyl-protein (R11547, EC 2.3.2.29)
  L-Leucyl-tRNA + L-Aspartyl-protein <=> this compound + L-Leucyl-L-aspartyl-protein (R11548, EC 2.3.2.29)

This compound is tRNA(Leu).
KEGG compound C01645

Comment
  Generic compound in reaction hierarchy

Cross-references
  PubChem: 4794
  ChEBI: 29169
